A compound

## Properties
  Formula: C27H46
  Exact mass: 370.3600
  Mol weight: 370.65

## Reactions
  this compound + Oxygen + NADPH + H+ <=> 5,6beta-Epoxy-5beta-cholestane + NADP+ + H2O (R04789, EC 1.14.13.-)
  this compound + NADPH + Oxygen + H+ <=> 5,6alpha-Epoxy-5alpha-cholestane + NADP+ + H2O (R04790, EC 1.14.13.-)

## Classification
  Lipids > ST  Sterol lipids > ST01 Sterols > ST0101 Cholesterol and derivatives

This compound is 5-Cholestene.
KEGG compound C05416
Also called: Cholest-5-ene

## Cross-references
  CAS: 570-74-1
  PubChem: 7781
  ChEBI: 28810
  LIPIDMAPS: LMST01010243
  NIKKAJI: J79.660C
